LINC01814 (Homo sapiens): relations recorded in Comparative Toxicogenomics Database

LINC01814 is affected by 4,4'-sulfonyldiphenol [PMID 33476716].